Reaction: O2 + [reduced NADPH-hemoprotein reductase] + Marnerol <-> H2O + [oxidized NADPH-hemoprotein reductase] + 23-Hydroxymarnerol (SABIO-RK)

Arabidopsis thaliana: Acting on paired donors with incorporation of molecular oxygen (EC 1.14), CYP71A16 (Q9FH66). Source: Insights into the functional properties of the marneral oxidase CYP71A16 from Arabidopsis thaliana (PMID 28734978).
  - Marnerol + [reduced NADPH-hemoprotein reductase] + O2 => [oxidized NADPH-hemoprotein reductase] + 23-Hydroxymarnerol + H2O